Caption: Non-photosynthetic CO2 ConversionThe reductive acetyl-CoA pathway, also known as the Wood-Ljungdahl pathway (WLP), converts two CO2 molecules, via the methyl and the carbonyl branches, into one acetic acid. The one-carbon units in the methyl branch are bound to and carried by tetrahydrofolate (not depicted). The CO2-derived acetic acid can be fed to other microbes for synthesis of more advanced products.
Paper: Light-Independent Biological Conversion of CO2. Sevcan Erşan, et al. Joule. 2020 Oct 14;4(10):2047-2051. PMC7476575, Figure 1
Pathway figure: Non-photosynthetic CO2 ConversionThe reductive acetyl-CoA pathway, also known as the Wood-Ljungdahl pathway (WLP), converts two CO2 molecules, via the methyl and the carbonyl branches, into one acetic acid
